SynGO synapse annotation of Ctbp1
GO-CAM causal activity model. Organism: Rattus norvegicus.
Rationale: Using super-resolution, dual-color stimulated emission depletion (STED) microscopy of neurons labelled with antibodies against CtBP1, the SV protein Syt1 and Dynamin1, the authors show that CtBP1 labelling co-localizes with Dynamin1, the classic endocytic machinery (Figure 5A). This staining is done in cells fixed 30 s after stimulation with 200 APs at 40 Hz (Figure S5). In this dataset, authors quantify the distance between CtBP1 puncta and dynamin (S5A) or Syt1 (S5B). 18/01/2021 Dnyanada: CtBP1 occurs in nuclear and cytoplasmic pools of the brain and cultured neurons and is suggested to be shuttling between the nucleus and cytoplasm (PMID:25652077). The current paper demonstrates its dynamic interaction with Dynamin1, a key player of the endocytic machinery. Based on this, the term "extrinsic component of presynaptic endocytic zone membrane" was chosen.. Experimental description: Wistar rats, (...) were used to obtain tissues and cells used in this study.

Annotated activities:
1. activity of Ctbp1 [cell-based assay, immunodetection assay, super-resolution microscopy: PMID 32075774]
   occurs in: extrinsic component of presynaptic endocytic zone membrane (part of cerebral cortex) [PMID 32075774]
2. activity of Ctbp1 [cell-based assay, immunodetection assay, super-resolution microscopy: PMID 32075774]
   occurs in: extrinsic component of presynaptic endocytic zone membrane (part of hippocampal formation) [PMID 32075774]

Gene products: Ctbp1